CEP95 (Homo sapiens): relations recorded in Comparative Toxicogenomics Database
Gene-to-gene relations here were derived automatically, often by joining two papers through a shared chemical. They need not mean that one gene acts on the other.

CEP95 is affected by CGP 52608 [PMID 28238834]; FR900359 [PMID 37730182]; N(alpha)-methyl-L-tryptophan [PMID 31054353]; Resveratrol [PMID 23557933]; Zinc deficiency [PMID 18593933]; aflatoxin B1 [PMID 27153756]; all-trans-retinoic acid [PMID 33167477]; benzo[a]pyrene diol epoxide I [PMID 26238291]; cadmium atom [PMID 35301059]; caffeine [PMID 35688186]; coumarin [PMID 35688186]; cyclosporin A [PMID 20106945, 25562108]; doxorubicin [PMID 29803840]; ethyl methanesulfonate [PMID 23649840]; formaldehyde [PMID 23649840]; geldanamycin [PMID 26705709]; menadione [PMID 20044591]; methyl methanesulfonate [PMID 23649840]; methylmercury chloride [PMID 28001369]; nickel atom [PMID 25583101]; quercitrin [PMID 25193878]; sodium arsenite [PMID 28595984, 34032870]; tunicamycin [PMID 22378314].
CEP95 is in a complex with RORA.